# Protein-glucosylgalactosylhydroxylysine glucosidase (gene PGGHG, UniProt Q32M88, HMDBP12644); also called Acid trehalase-like protein 1

Organism: Homo sapiens
EC: 3.2.1.107
Specific function: Catalyzes the hydrolysis of glucose from the disaccharide unit linked to hydroxylysine residues of collagen and collagen-like proteins.
Domains: Glyco_hydro_65m (PF03632)

## Associated metabolites
beta-D-galactosyl

## Gene Ontology
Biological process: carbohydrate metabolic process
Cellular component: cytosol
Molecular function: protein-glucosylgalactosylhydroxylysine glucosidase activity; hydrolase activity, hydrolyzing O-glycosyl compounds

## References
PMID 14702039, PMID 15489334, PMID 17974005, PMID 16554811, PMID 12693554, PMID 24275569, PMID 26682924